NAD(+)--protein-arginine ADP-ribosyltransferase
Rhea reaction RHEA:19149

Enzyme classification: EC 2.4.2.31, NAD(+)--protein-arginine ADP-ribosyltransferase
Equation: L-arginyl-[protein] + NAD(+) = N(omega)-(ADP-D-ribosyl)-L-arginyl-[protein] + nicotinamide + H(+)
Participants:
- L-arginyl-[protein]: GENERIC:10532; reactive part L-arginine residue (CHEBI:29965)
- NAD(+) [NAD(1−)]: CHEBI:57540; formula C21H26N7O14P2, charge -1; SMILES NC(=O)c1ccc[n+]([C@@H]2O[C@H](COP(=O)([O-])OP(=O)([O-])OC[C@H]3O[C@@H](n4cnc5c(N)ncnc54)[C@H](O)[C@@H]3O)[C@@H](O)[C@H]2O)c1
- N(omega)-(ADP-D-ribosyl)-L-arginyl-[protein]: GENERIC:15087; reactive part N(omega)-(ADP-D-ribosyl)-L-arginine residue (CHEBI:142554)
- nicotinamide: CHEBI:17154; formula C6H6N2O, charge 0; SMILES NC(=O)c1cccnc1
- H(+) [hydron]: CHEBI:15378; formula H, charge 1; SMILES [H+]
Reaction SMILES (left to right): *N[C@@H](CCCNC(N)=[NH2+])C(*)=O.NC(=O)C1=CC=C[N+]([C@@H]2O[C@H](COP(=O)([O-])OP(=O)([O-])OC[C@H]3O[C@@H](N4C=NC5=C4N=CN=C5N)[C@H](O)[C@@H]3O)[C@@H](O)[C@H]2O)=C1>>*N[C@@H](CCCNC(=[NH2+])NC1O[C@H](COP(=O)([O-])OP(=O)([O-])OC[C@H]2O[C@@H](N3C=NC4=C3N=CN=C4N)[C@H](O)[C@@H]2O)[C@@H](O)[C@H]1O)C(*)=O.NC(=O)C1=CC=CN=C1.[H+]
Status: approved, chemically balanced.
Gene Ontology function: GO:0106274 NAD+-protein-arginine ADP-ribosyltransferase activity
Cross-references: MetaCyc 2.4.2.31-RXN; KEGG R00555
General form of 1 reaction(s):
- L-arginyl-[dinitrogen reductase] + NAD(+) = N(omega)-alpha-(ADP-D-ribosyl)-L-arginyl-[dinitrogen reductase] + nicotinamide + H(+) (RHEA:18077)

Enzymes curated in Swiss-Prot (47 proteins, 28 organisms):
- Aeromonas hydrophila: vgrG1, Type VI secretion system spike protein VgrG1 (K7WKL8; experimental; PMID:19880608)
- Aeromonas hydrophila subsp. hydrophila (strain ATCC 7966 / DSM 30187 / BCRC 13018 / CCUG 14551 / JCM 1027 / KCTC 2358 / NCIMB 9240 / NCTC 8049): vgrG1, Type VI secretion system spike protein VgrG1 (A0KJB0; experimental; PMID:19880608)
- Enterobacteria phage T4 (Bacteriophage T4): alt, NAD(+)--arginine ADP-ribosyltransferase (P12726; physiological direction left-to-right; experimental; PMID:16112649, PMID:173540); modA, NAD--protein ADP-ribosyltransferase modA (P39421; experimental; PMID:10634320, PMID:15489438); modB, NAD--protein ADP-ribosyltransferase modB (P39423; experimental; PMID:10634320, PMID:15489438, PMID:16112649)
- Legionella pneumophila subsp. pneumophila (strain Philadelphia 1 / ATCC 33152 / DSM 7513): sdeA, Ubiquitinating/deubiquitinating enzyme SdeA (Q5ZTK4; experimental; PMID:27049943, PMID:29795346, PMID:29795347, PMID:31330531, PMID:31330532); sidE, Ubiquitinating enzyme SidE (Q5ZYX7; experimental; PMID:27049943); Lart1, NAD(+)--arginine ADP-ribosyltransferase Lart1 (Q5ZZ30; experimental; PMID:33476647)
- Mus musculus (Mouse): Art2b, T-cell ecto-ADP-ribosyltransferase 2 (O35975; experimental; PMID:11011142, PMID:9300695); Art2a, T-cell ecto-ADP-ribosyltransferase 1 (P17981; experimental; PMID:11011142); Sirt6, NAD-dependent protein deacylase sirtuin-6 (P59941; physiological direction left-to-right; curator inference; PMID:32584788); Art5, Ecto-ADP-ribosyltransferase 5 (P70352; experimental; PMID:11587854); Art1, GPI-linked NAD(P)(+)--arginine ADP-ribosyltransferase 1 (Q60935); Art3, Ecto-ADP-ribosyltransferase 3 (Q8R2G4); Art4, Ecto-ADP-ribosyltransferase 4 (Q9CRA0)
- Pseudomonas aeruginosa (strain ATCC 15692 / DSM 22644 / CIP 104116 / JCM 14847 / LMG 12228 / 1C / PRS 101 / PAO1): exoS, Secreted exoenzyme S (G3XDA1; experimental; PMID:15252013, PMID:9516428); exoT, Exoenzyme T (Q9I788; experimental; PMID:11298647, PMID:12807879)
- Serratia proteamaculans (strain 568): tre1, NAD(+)--protein-arginine ADP-ribosyltransferase Tre1 (A8GG78; experimental; PMID:30343895)
- Bos taurus (Bovine): ART5, Ecto-ADP-ribosyltransferase 5 (Q0VC22)
- Castor canadensis (American beaver): SIRT6, NAD-dependent protein deacylase sirtuin-6 (A0A250YGJ5; physiological direction left-to-right; by similarity)
- Enterobacteria phage T2 (Bacteriophage T2): alt, NAD(+)--arginine ADP-ribosyltransferase (Q38424; physiological direction left-to-right; by sequence model)
- Enterobacteria phage T6 (Bacteriophage T6): alt, NAD(+)--arginine ADP-ribosyltransferase (Q38433; physiological direction left-to-right; by sequence model)
- Enterococcus faecalis (strain ATCC 700802 / V583): EF_0335, NAD(+)--arginine ADP-ribosyltransferase EFV (Q838U8)
- Gallus gallus (Chicken): NAD(P)(+)--arginine ADP-ribosyltransferase 1 (P55806); NAD(P)(+)--arginine ADP-ribosyltransferase 2 (P55807); MADPRT, Erythroblast NAD(P)(+)--arginine ADP-ribosyltransferase (Q92080)
- Homo sapiens (Human): ART1, GPI-linked NAD(P)(+)--arginine ADP-ribosyltransferase 1 (P52961); ART3, Ecto-ADP-ribosyltransferase 3 (Q13508); SIRT6, NAD-dependent protein deacylase sirtuin-6 (Q8N6T7; physiological direction left-to-right; by similarity); ART4, Ecto-ADP-ribosyltransferase 4 (Q93070); ART5, Ecto-ADP-ribosyltransferase 5 (Q96L15)
- Macaca fascicularis (Crab-eating macaque) (Cynomolgus monkey): SIRT6, NAD-dependent protein deacylase sirtuin-6 (A0A2K5TU92; physiological direction left-to-right; by similarity)
- Mycobacterium avium (strain 104): MAV_4644, Putative NAD(+)--arginine ADP-ribosyltransferase Mav (A0QLI5)
- Oryctolagus cuniculus (Rabbit): ART1, GPI-linked NAD(P)(+)--arginine ADP-ribosyltransferase 1 (Q03515)
- Pan troglodytes (Chimpanzee): ART4, Ecto-ADP-ribosyltransferase 4 (Q95NE0)
- Photorhabdus laumondii subsp. laumondii (strain DSM 15139 / CIP 105565 / TT01) (Photorhabdus luminescens subsp. laumondii): phxA, Photox toxin (Q7N8B1)
- Pseudomonas putida (strain GB-1): tre1, NAD(+)--protein-arginine ADP-ribosyltransferase Tre1 (B0KTG9; curator inference; PMID:30343895)
- Rattus norvegicus (Rat): Art2a, T-cell ecto-ADP-ribosyltransferase 1 (P17982; by similarity); Art2b, T-cell ecto-ADP-ribosyltransferase 2 (P20974; by similarity); Art5, Ecto-ADP-ribosyltransferase 5 (Q5XHY4)
- Salmonella choleraesuis (strain SC-B67): spvB, Mono(ADP-ribosyl)transferase SpvB (P17450)
- Salmonella dublin: spvB, Mono(ADP-ribosyl)transferase SpvB (P24419)
- Salmonella enteritidis: spvB, Mono(ADP-ribosyl)transferase SpvB (P55220)
- Salmonella typhimurium: spvB, Mono(ADP-ribosyl)transferase SpvB (P21454)
- Salmonella typhimurium (strain 14028s / SGSC 2262): spvB, Mono(ADP-ribosyl)transferase SpvB (D0ZHS9)
- Vibrio cholerae: A51_B1772, NAD(+)--arginine ADP-ribosyltransferase Chelt (A2PU44)
- Vibrio splendidus (strain 12B01): V12B01_18061, Putative NAD(+)--arginine ADP-ribosyltransferase Vis (A3UNN4)

Literature: PMID:11011142, PMID:16627471, PMID:12727863
